Adenosylcobalamin Salvage from Cobinamide

ModelSEED biochemistry holds 10 reactions in this class.

Broader classes: Cobinamide Salvage; Cobamide Biosynthesis; Vitamin Biosynthesis; Cofactor, Prosthetic Group, Electron Carrier, and Vitamin Biosynthesis

Pathways whose reactions all fall in this class (5):
- adenosylcobalamin biosynthesis from adenosylcobinamide-GDP I (3 reactions)
- adenosylcobinamide-GDP salvage from cobinamide I (5 reactions)
- adenosylcobinamideGDP salvage from cobinamide II (6 reactions)
- superpathway of adenosylcobalamin salvage from cobinamide I (8 reactions)
- superpathway of adenosylcobalamin salvage from cobinamide II (9 reactions)